Reaction: Nocardicin G <=> Nocardicin E
KEGG reaction R10903

Equation
Nocardicin G <=> Nocardicin E

Compounds
  Nocardicin E (C01739, C19H17N3O7)
  Nocardicin G (C17355, C19H19N3O6)

Substrate-product pairs
  Nocardicin E / Nocardicin G (RC03299)

Pathways
  Monobactam biosynthesis (map00261)
  Metabolic pathways (map01100)
  Biosynthesis of secondary metabolites (map01110)

Modules
  Nocardicin A biosynthesis, L-pHPG + arginine + serine => nocardicin A (M00736)

Comment
  unclear reaction
